# The Outer Membrane Porin (Opr) Family (TC 1.B.25)

Transporter Classification Database family. Class 1: Channels/Pores; subclass 1.B: β-Barrel Porins. Superfamily: Outer Membrane Pore-forming Protein I (OMPP-I) Superfamily.

The Opr family includes a number of porins in Pseudomonas species and other Gram-negative bacteria that appear to exhibit a variety of substrate selectivities. Thus, OprD2 of P. aeruginosa is specific for cationic amino acids, peptides and antibiotics, while PhaK is specific for phenolic compounds. GusC of E. coli is a 'membrane accessory protein' that facilitates uptake of glucuronides via the GusB permease. Many other specificities have been assigned (Tamber et al., 2006).

Tamber et al. (2006) have characterized several of the 19 paralogues in Pseudomonas aeruginosa. They fall into two fairly closely related phylogenetic clusters. Members of one, including OprD, exhibit specificities for amino acids and their derivatives while the other, including PhaK, are specific for organic acids. Another group of functionally characterized porins, determined by Tamber et al. (2006), are described in the table of the Opr family homologues by these authors.

In P. aeruginosa, the majority of small molecules are taken up by members of the OprD outer membrane protein family. Eren et al. (2012) showed that OprD channels require a carboxyl group in the substrate for efficient transport. They have renamed the family Occ, for outer membrane carboxylate channels. Occ channels can be divided into two subfamilies, based on their very different substrate specificities.

Liu et al. (2012) reported that the OccK proteins exhibit fairly distinct unitary conductance values including low (~40-100 pS) and medium (~100-380 pS) conductances. These proteins showed diverse single-channel dynamics of current gating transitions, revealing one (OccK3), two (OccK4, OccK5 and OccK6) and three (OccK1, OccK2 and OccK7) open sub-state kinetics with functionally distinct conformations. Anion selectivity is a conserved trait among the members of the OccK subfamily, confirming the presence of a net pool of positively charged residues within their central constriction.

The generalized transport reaction catalyzed by members of the Opr family is:

Substrate (out) substrate (periplasm)